Mercuric Chloride
Bos taurus, Comparative Toxicogenomics Database, MeSH D008627

Interactions in context:
- ALB protein promotes the reaction [Mercuric Chloride results in increased abundance of Malondialdehyde] (PMID 16327069)
- Mercuric Chloride inhibits the reaction [Nitrites results in increased nitrosation of ALB protein] (PMID 11796706)
- Mercuric Chloride inhibits the reaction [INS protein results in increased uptake of Glucose] (PMID 12883084)
- Mercuric Chloride results in decreased stability of and affects the activity of RHO protein (PMID 24911398)
